References for The Cadhesin (CDH) Family (TC 8.A.204)

Hegazy, M., J.L. Koetsier, A.L. Huffine, J.A. Broussard, B.M. Godsel, E. Cohen-Barak, E. Sprecher, D.J. Wolfgeher, S.J. Kron, L.M. Godsel, and K.J. Green. (2022). Epidermal stratification requires retromer-mediated desmoglein-1 recycling. Dev Cell 57: 2683-2698.e8.
Lessey, L.R., S.C. Robinson, R. Chaudhary, and J.M. Daniel. (2022). Adherens junction proteins on the move-From the membrane to the nucleus in intestinal diseases. Front Cell Dev Biol 10: 998373.
Meigs, T.E., M. Fedor-Chaiken, D.D. Kaplan, R. Brackenbury, and P.J. Casey. (2002). Galpha12 and Galpha13 negatively regulate the adhesive functions of cadherin. J. Biol. Chem. 277: 24594-24600.
Paranjpe, I., P. Jayaraman, C.Y. Su, S. Zhou, S. Chen, R. Thompson, D.M. Del Valle, E. Kenigsberg, S. Zhao, S. Jaladanki, K. Chaudhary, S. Ascolillo, A. Vaid, E. Gonzalez-Kozlova, J. Kauffman, A. Kumar, M. Paranjpe, R.O. Hagan, S. Kamat, F.F. Gulamali, H. Xie, J. Harris, M. Patel, K. Argueta, C. Batchelor, K. Nie, S. Dellepiane, L. Scott, M.A. Levin, J.C. He, M. Suarez-Farinas, S.G. Coca, L. Chan, E.U. Azeloglu, E. Schadt, N. Beckmann, S. Gnjatic, M. Merad, S. Kim-Schulze, B. Richards, B.S. Glicksberg, A.W. Charney, and G.N. Nadkarni. (2023). Proteomic characterization of acute kidney injury in patients hospitalized with SARS-CoV2 infection. Commun Med (Lond) 3: 81.
Pasani, S., K.S. Menon, and S. Viswanath. (2023). The molecular architecture of the desmosomal outer dense plaque by integrative structural modeling. bioRxiv.
Pohl, G.M., M. Göz, A. Gaertner, A. Brodehl, T. Cimen, A.M. Saguner, E. Schulze-Bahr, V. Walhorn, D. Anselmetti, and H. Milting. (2023). Cardiomyopathy related desmocollin-2 prodomain variants affect the intracellular cadherin transport and processing. Front Cardiovasc Med 10: 1127261.
Zhang, Y., Z. Yang, L. Song, Y. Li, and Q. Lin. (2024). Novel nanoparticle AuNCs conjugated with Desmoglein-3 antibody for FL/CT dual-mode targeted imaging and precise treatment of lung squamous cell carcinoma. J Colloid Interface Sci 659: 1003-1014.